Pathway figure: Action of galunisertib according to [305]
Paper: Targeted Therapies Modulating Mesenchymal–Epithelial Transition-Linked Oncogenic Signaling in the Tumor Microenvironment: Comparative Profiling of Capmatinib, Bemcentinib, and Galunisertib. Piotr Kawczak, et al. J Clin Med. 2025 Oct;14(19). PMC12525067, F7
Candidate Homo sapiens genes, from OCR of the figure and alias matching: SMAD4, SMAD2, SMAD3, RHO

Caption: Mechanism of action of galunisertib according to [305]. TGF-β is a protein that plays a crucial role in regulating cell growth, differentiation, and immune responses. In cancer, abnormal TGF-β signaling can promote tumor growth, invasion, and immune evasion. Targeting TGF-β signaling in cancer treatment involves blocking the pathway that transmits signals from the TGF-β protein to the inside of the cell. This can be done by inhibiting downstream signaling components, such as the kinase activity of the TGF-β receptor. Small molecule kinase inhibitors like galunisertib work by blocking this receptor’s activity (targeting TβRI kinase), preventing the cancer-promoting signals from being carried out. Mature TGF-β binds to type I and type II serine/threonine kinase receptors (TβRI and TβRII), forming a heterotetrameric complex. The constitutively active TβRII phosphorylates and activates TβRI, which then initiates the canonical TGF-β signaling pathway. Activated TβRI phosphorylates SMAD family of proteins: SMAD2 and SMAD3 at their C-terminal serine residues. These phosphorylated SMADs form a trimeric complex with SMAD4, translocate to the nucleus, and regulate gene expression in cooperation with other transcription factors. Beyond transcriptional regulation, SMADs influence gene expression through epigenetic changes, RNA splicing, and miRNA processing. All abbreviations employed are defined in the text in the Abbreviations section
